Uncoupling of oxidative phosphorylation leading to growth inhibition via mitochondrial swelling
Adverse outcome pathway 268, AOP-Wiki. Short name: Uncoupling of OXPHOS leading to growth inhibition 6
OECD status: Under Development

Abstract:
The proposed project aims to develop a network of AOPs for mitochondrial uncoupler mediated adverse effects on aquatic organisms.

Events in order:
1. Molecular initiating event: Decrease, Coupling of oxidative phosphorylation [cellular level]
2. Key event: Increase, Mitochondrial swelling [cellular level]
3. Key event: Increase, Cell injury/death [cellular level]
4. Adverse outcome: Decrease, Growth [individual level]

Causal links:
- Decrease, Coupling of oxidative phosphorylation leads to Increase, Mitochondrial swelling (adjacent)
- Increase, Mitochondrial swelling leads to Increase, Cell injury/death (adjacent)
- Increase, Cell injury/death leads to Decrease, Growth (adjacent)

Background:
The mitochondrion is central for diverse types of physiological processes, such as energy production, cell cycle regulation, lipid metabolism and ion homeostasis. Mitochondrial dysfunction has frequently been reported as a common (eco)toxicological effect induced by a wide range of environmental stressors through direct or indirect modes of action (Meyer et al., 2013). Chemical mediated mitochondrial dysfunctions are tightly associated with various diseases in human, such as neurodegeneration, cardiovascular malfunction, diabetes and cancer, and multiple types of effects in wildlife, such as metabolic disorders, growth arrest, developmental abnormalities, reproduction failure, mortality and population decline (Meyer et al., 2013). Several mitochondrial dysfunction related MIEs have been well characterized, such as uncoupling of oxidative phosphorylation (OXPHOS) and inhibition of specific protein complexes in the mitochondrial electron transport chain. These MIEs commonly affect the mitochondrial membrane potential and ATP synthetic processes, induce reactive oxygen species (ROS) and oxidative damage to DNA, protein and lipid, modulate plasma membrane ion transporter activities and trigger programmed cell death.

Evidence for chemical initiation (Decrease, Coupling of oxidative phosphorylation):
Decreased coupling of oxidative phosphorylation can be directly triggered by “uncouplers” as a molecular initiating event.
- Most of the chemical uncouplers are protonophores, a type of proton binders that can translocate protons across membranes. These protonophores share several common structural characteristics, such as bulky hydrophobic moiety, an acid dissociable group and a strong electron-withdrawing group (Terada 1990). Weak acids such as phenols, benzimidazoles and salicylic acids are considered potential protonophores.
- Classical uncouplers, such as carbonyl cyanide-p-trifluoromethoxyphenylhydrazone (FCCP), carbonyl cyanide m-chlorophenyl hydrazone (CCCP), 2,4-dinitrophenol (DNP), pentachlorophenol (PCP) and SF-6847 (Terada 1990).
- Newer uncouplers, such as triclosan (Shim 2016; Weatherly 2016), emodin (Sugiyama 2019), and hydroxylated polybrominated diphenyl ethers (PBDEs) (Legradi 2014) have been widely investigated in vertebrates.
- Computational predictions based on quantitative structure-activity relationships (Russom 1997; Schultz 1997; Naven 2012; Dreier 2019; Troger 2020) and in vitro high-throughput screening (Escher 2002; Attene-Ramos 2013; Attene-Ramos 2015; Xia 2018) have facilitated the identification and classification of potential uncouplers from a large list of chemicals.

Regulatory relevance (Decrease, Growth):
Growth is a regulatory relevant chronic toxicity endpoint for almost all organisms. Multiple OECD test guidelines have included growth either as a main endpoint of concern, or as an additional endpoint to be considered in the toxicity assessments. Relevant test guidelines include, but not only limited to:
-Test No. 201: Freshwater Alga and Cyanobacteria, Growth Inhibition Test
-Test No. 208: Terrestrial Plant Test: Seedling Emergence and Seedling Growth Test
-Test No. 211: Daphnia magna Reproduction Test
-Test No. 212: Fish, Short-term Toxicity Test on Embryo and Sac-Fry Stages
-Test No. 215: Fish, Juvenile Growth Test
-Test No. 221: Lemna sp. Growth Inhibition Test
-Test No. 228: Determination of Developmental Toxicity to Dipteran Dung Flies (Scathophaga stercoraria L. (Scathophagidae), Musca autumnalis De Geer (Muscidae))
-Test No. 241: The Larval Amphibian Growth and Development Assay (LAGDA)
-Test No. 407: Repeated Dose 28-day Oral Toxicity Study in Rodents
-Test No. 408: Repeated Dose 90-Day Oral Toxicity Study in Rodents
-Test No. 416: Two-Generation Reproduction Toxicity
-Test No. 422: Combined Repeated Dose Toxicity Study with the Reproduction/Developmental Toxicity Screening Test
-Test No. 443: Extended One-Generation Reproductive Toxicity Study
-Test No. 453: Combined Chronic Toxicity/Carcinogenicity Studies

Known modulating factors:
Modulating Factor (MF) | Influence or Outcome | KER(s) involved
| |